Oxidative phosphorylation in Saccharomyces cerevisiae S288C
Subsystem of OptFlux repository model iTO977, a genome-scale metabolic model of Saccharomyces cerevisiae S288C. It holds 17 reactions and 70 genes.

1. Malate dehydrogenase, peroxisomal (MDH3), EC 1.1.1.37
   malate_C4H6O5 + NAD(+)_C21H27N7O14P2 <-> oxaloacetate_C4H4O5 + NADH_C21H29N7O14P2  (peroxisome)
   Genes: MDH3 [YDL078C]

2. Inorganic pyrophosphatase (IPP1), EC 3.6.1.1
   diphosphate_H4O7P2 -> 2 phosphate_H3O4P  (cytoplasm)
   Genes: IPP1 [YBR011C]

3. Inorganic pyrophosphatase, mitochondrial (PPA2), EC 3.6.1.1
   diphosphate_H4O7P2 -> 2 phosphate_H3O4P  (mitochondrion)
   Genes: PPA2 [YMR267W]

4. ATP synthase complex, mitochondrial (ATP1)
   phosphate_H3O4P + ADP_C10H15N5O10P2 -> ATP_C10H16N5O13P3 + 3 H(+)  (mitochondrion)
   Genes: (((((((((((((((((((((((((((((ATP1 [YBL099W] and ATP15 [YPL271W]) and ATP16 [YDL004W]) and ATP6 [Q0085]) and ATP3 [YBR039W]) and VMA2 [YBR127C]) and ATP4 [YPL078C]) and ATP5 [YDR298C]) and ATP17 [YDR377W]) and ATP2 [YJR121W]) and ATP7 [YKL016C]) and ATP14 [YLR295C]) and ATP8 [Q0080]) and OLI1 [Q0130]) and ATP19 [YOL077W_A]) and ATP20 [YPR020W]) and VMA1 [YDL185W]) and VMA3 [YEL027W]) and VMA8 [YEL051W]) and VMA7 [YGR020C]) and VMA16 [YHR026W]) and VMA10 [YHR039C_A]) and VMA5 [YKL080W]) and VMA6 [YLR447C]) and STV1 [YMR054W]) and VPH1 [YOR270C]) and VMA4 [YOR332W]) and VMA11 [YPL234C]) and VMA13 [YPR036W]) and INH1 [YDL181W]) and TIM11 [YDR322C_A]

5. Formate dehydrogenase (U2_), EC 1.2.2.1
   ubiquinone-9_C54H82O4 [mitochondrion] + formate_CH2O2 [cytoplasm] -> 2 H(+) [extracellular] + ubiquinol [mitochondrion] + CO2_CO2 [cytoplasm]

6. Fumarate hydratase, mitochondrial (FUM1_2), EC 4.2.1.2
   fumarate_C4H4O4 <-> malate_C4H6O5  (cytoplasm)
   Genes: FUM1 [YPL262W]

7. Malate dehydrogenase, cytoplasmic (MDH2), EC 1.1.1.37
   NAD(+)_C21H27N7O14P2 + malate_C4H6O5 <-> oxaloacetate_C4H4O5 + NADH_C21H29N7O14P2  (cytoplasm)
   Genes: MDH2 [YOL126C]

8. External NADH-ubiquinone oxidoreductase 1, mitochondrial (NDH1), EC 1.6.5.3
   NADH_C21H29N7O14P2 [cytoplasm] + ubiquinone-9_C54H82O4 [mitochondrion] -> NAD(+)_C21H27N7O14P2 [cytoplasm] + ubiquinol [mitochondrion]
   Genes: NDE2 [YDL085W] or NDE1 [YMR145C]

9. Malate dehydrogenase, mitochondrial (MDH1), EC 1.1.1.37
   malate_C4H6O5 + NAD(+)_C21H27N7O14P2 <-> NADH_C21H29N7O14P2 + oxaloacetate_C4H4O5  (mitochondrion)
   Genes: MDH1 [YKL085W]

10. NADH-ubiquinone oxidoreductase, mitochondrial (NDI1), EC 1.6.5.3
   ubiquinone-9_C54H82O4 + NADH_C21H29N7O14P2 -> ubiquinol + NAD(+)_C21H27N7O14P2  (mitochondrion)

11. Fumarate hydratase, mitochondrial (FUM1_1), EC 4.2.1.2
   fumarate_C4H4O4 <-> malate_C4H6O5  (mitochondrion)
   Genes: FUM1 [YPL262W]

12. Fumarate reductase (OSM1)
   fumarate_C4H4O4 + FADH2_C27H35N9O15P2 -> succinate_C4H6O4 + FAD_C27H33N9O15P2  (mitochondrion)
   Genes: OSM1 [YJR051W]

13. Succinate dehydrogenase [ubiquinone] cytochrome b subunit, mitochondrial (SDH3_1), EC 1.3.5.1
   succinate_C4H6O4 + FAD_C27H33N9O15P2 <-> fumarate_C4H4O4 + FADH2_C27H35N9O15P2  (mitochondrion)
   Genes: (((((SDH3 [YKL141W] and SDH1 [YKL148C]) and SDH2 [YLL041C]) and SDH4 [YDR178W]) and SHH4 [YLR164W]) and SHH3 [YMR118C]) and SDH9 [YJL045W]

14. Succinate dehydrogenase [ubiquinone] cytochrome b subunit, mitochondrial (SDH3_2), EC 1.3.5.1
   ubiquinone-9_C54H82O4 + FADH2_C27H35N9O15P2 <-> ubiquinol + FAD_C27H33N9O15P2  (mitochondrion)
   Genes: ((SDH3 [YKL141W] and SDH1 [YKL148C]) and SDH2 [YLL041C]) and SDH4 [YDR178W]

15. NADPH--cytochrome P450 reductase (NCP1), EC 1.6.2.4
   2 ferricytochrome c [mitochondrion] + NADPH_C21H30N7O17P3 [cytoplasm] -> 2 ferrocytochrome c [mitochondrion] + NADP(+)_C21H28N7O17P3 [cytoplasm]
   Genes: NCP1 [YHR042W]

16. Cytochrome c oxidase subunit 1 (COX1), EC 1.9.3.1
   4 ferrocytochrome c + oxygen + 6 H(+) -> 4 ferricytochrome c  (mitochondrion)
   Genes: ((((((((((COX1 [Q0045] and COX2 [Q0250]) and COX3 [Q0275]) and COX9 [YDL067C]) and COX4 [YGL187C]) and COX13 [YGL191W]) and COX6 [YHR051W]) and CYC1 [YJR048W]) and COX12 [YLR038C]) and COX8 [YLR395C]) and COX7 [YMR256C]) and COX5A [YNL052W]

17. Cytochrome b-c1 complex subunit Rieske, mitochondrial (RIP1), EC 1.10.2.2
   2 ferricytochrome c + ubiquinol + 1.5 H(+) -> 2 ferrocytochrome c + ubiquinone-9_C54H82O4  (mitochondrion)
   Genes: (((((((((RIP1 [YEL024W] and COB [Q0105]) and CYT1 [YOR065W]) and COR1 [YBL045C]) and QCR2 [YPR191W]) and QCR2 [YPR191W]) and QCR6 [YFR033C]) and QCR7 [YDR529C]) and QCR8 [YJL166W]) and QCR9 [YGR183C]) and QCR10 [YHR001W_A]